Pathway figure: Divergent thymic selection programs in health and thymoma define the intersection of cancer immunity and autoimmunity
Paper: When Central Tolerance Fails: Thymic Malignancies at the Intersection of Cancer Immunity and Autoimmunity. Matthew Abikenari, et al. Cancers (Basel). 2026 Mar;18(5). PMC12985230, F1
Automatic matches of the figure's words to Homo sapiens gene names (unchecked): CD4, APC, CD40, IFNG, CXCL11, CXCL10, CXCL9

Caption: Divergent thymic selection programs in health and thymoma define the intersection of cancer immunity and autoimmunity. In the normal thymus (Right), developing CD4+CD8+ double-positive thymocytes undergo precisely regulated processes of both positive and negative selection mediated by thymic epithelial cells and antigen-presenting cells for the induction of deletion of high-affinity autoreactive clones and exportation of functional and self-tolerant CD4+ and CD8+ T-lymphocytes into peripheral tissues. In thymoma (Middle), thymic disorganization and impaired negative selection permit the survival and exportation of immature autoreactive CD4+CD8+ T-lymphocytes, thus providing an immunologic milieu of dysfunctional central tolerance and disruption of T-lymphocyte development homeostasis. In the tumor microenvironment, the PD-1/PD-L1 pathway characterizes an immunosuppressive microenvironment, facilitating reduced antitumor cytotoxic immunity and dysregulating T-lymphocyte development and function. Immunologic checkpoint therapy (Bottom Inset) may reset dysregulated antitumor cytotoxic immunity; however, it may also enhance autoreactive immune responses, leading to clinical consequences of evolving grade immune-related adverse events. This figure emphasizes thymoma’s unique role in both antitumor immunity responses and the development of autoimmune disease, underscoring its clinical importance for patient-specific immunologic therapies. Figure made with Biorender (December 2025)
